USP9X (ubiquitin specific peptidase 9, X-linked)
Signalling relations curated in SPIKE. Organism: Homo sapiens.

Downstream: USP9X activates (+) MARCHF7 by deubiqitination [Nathan 2008, PMID 18410486]
Interacts with: RELB (Y2H) [PMID 14743216, 17145710]; NFKB2 (Y2H) [PMID 14743216, 17145710]; TSC22D1 (IP) [PMID 17353931]; MAP3K1 (Y2H) [PMID 14743216, 17145710]; NUAK1 (Y2H) [PMID 16306228, 17145710]; NEK6 (IP) [PMID 17353931]; CASP4 (IP) [PMID 17353931]; SMAD4 (IP) [PMID 19135894]; PRIM1 [PMID 14743216]